# GPR1
Organism: Homo sapiens

Ligands in cell-cell communication lists:
RARRES2 (Retinoic acid receptor responder protein 2): listed by CellChatDB v2, CellPhoneDB v5, CellTalkDB, ICELLNET v2, LRdb, NicheNet v1, NicheNet v2, Ramilowski 2015, connectomeDB2020, iTALK; CHEMERIN signalling; secreted signaling; Signaling by Retinoid acid; ligand-receptor; secreted ligand; literature supported; PMID 24671882, 18165312, 23396314
GPHA2 (Glycoprotein hormone alpha-2): listed by NicheNet v1; predicted
TAFA1 (Chemokine-like protein TAFA-1): listed by CellPhoneDB v5; Signaling by TAFA; ligand-receptor